Caption: Predicted reactions of the overexpressed genes in the general metabolic pathway for FFA production in the ΔfaaA strain. The 16 genes that were subjected to overexpression modification in addition to faaA disruption were designated with numbers from 1 to 16. These numbers are overlaid on the metabolic pathway map and marked by a corresponding color to indicate the FFA secretory productivity change as a ratio compared to the ΔfaaA strain. Increasing FFA secretory productivity is shown by the color of the gene number, shifting from yellow to red. The degree is based on the color key in the top right of the figure.
Paper: Improvement of Free Fatty Acid Secretory Productivity in Aspergillus oryzae by Comprehensive Analysis on Time-Series Gene Expression. Pui Shan Wong, et al. Front Microbiol. 2021;12:605095. PMC8062725, F4
Pathway figure: Predicted reactions of the overexpressed genes in the general metabolic pathway for FFA production in the ΔfaaA strain
